(R)-malate:NAD+ oxidoreductase (decarboxylating)
KEGG reaction R00215

Equation
(R)-Malate + NAD+ <=> Pyruvate + CO2 + NADH + H+

Compounds
- NAD+ (C00003, C21H28N7O14P2)
- NADH (C00004, C21H29N7O14P2)
- CO2 (C00011, CO2)
- Pyruvate (C00022, C3H4O3)
- H+ (C00080, H)
- (R)-Malate (C00497, C4H6O5)

Substrate-product pairs
- NAD+ / NADH (RC00001)
- Pyruvate / (R)-Malate (RC00105)

Pathways
- Butanoate metabolism (map00650)
- Metabolic pathways (map01100)

Enzymes
- D-malate dehydrogenase (decarboxylating) (EC 1.1.1.83)

Orthologs
- tartrate dehydrogenase/decarboxylase / D-malate dehydrogenase (ttuC, dmlA, K07246): E. coli dmlA

Cross-references
- RHEA: 18368
